Droxinavir hydrochloride (USAN)
KEGG drug D03839

[Properties]
- Formula: C29H51N5O4. HCl
- Exact mass: 569.3708
- Mol weight: 570.21

[Efficacy]
- Antiviral, HIV protease inhibitor

[Targets]
- HIV protease

[Pathways of the targets]
- Viral genome structure (ko03230)
- Viral life cycle - HIV-1 (ko03250)

[Class]
- Antiviral
- DG03107  Anti-HIV agent
- DG01647  HIV protease inhibitor

[Classification]
- Drug groups > Antiviral > DG03107  Anti-HIV agent > DG01647  HIV protease inhibitor
- Antimicrobials > Antivirals > Polyprotein cleavage inhibitor > HIV protease inhibitor

[Cross-references]
- CAS: 155662-50-3
- PubChem: 17397925
- LigandBox: D03839
